One subsystem of Chang2011_MetabolicNetworkReconstruction_ChlamydomonasReinhardtii (BioModels MODEL1106200000), a genome-scale metabolic model of Chlamydomonas reinhardtii: 15 reactions and 2 genes.

- 2-Dehydropantoate [cytosol] ⇌ 2-Dehydropantoate [nucleus]. 2-Dehydropantoate transport, nucleus, no gene assigned.
- S-Adenosyl-L-homocysteine [cytosol] ⇌ S-Adenosyl-L-homocysteine [nucleus]. S-Adenosylhomocysteine transport, nucleus, no gene assigned.
- S-Adenosyl-L-methionine [cytosol] ⇌ S-Adenosyl-L-methionine [nucleus]. S-Adenosyl-L-methionine transport, nucleus, no gene assigned.
- AMP [cytosol] ⇌ AMP [nucleus]. AMP transport, nucleus, no gene assigned.
- Adenosine 5'-phosphosulfate [cytosol] ⇌ Adenosine 5'-phosphosulfate [nucleus]. adenosine 5'-phosphosulfate transport, nucleus, no gene assigned.
- GMP [cytosol] ⇌ GMP [nucleus] + H+ [nucleus]. GMP transport, nucleus, no gene assigned.
- Hydrogen peroxide [cytosol] ⇌ Hydrogen peroxide [nucleus]. hydrogen peroxide transport via diffusion, nucleus, no gene assigned.
- H2O [cytosol] ⇌ H2O [nucleus]. water transport via diffusion, nucleus, no gene assigned.
- NAD+ [nucleus] → NAD+ [cytosol]. NAD transport, nucleus, no gene assigned.
- Ammonium [cytosol] ⇌ Ammonium [nucleus]. Ammonium transporter, nucleus, no gene assigned.
- O2 [cytosol] ⇌ O2 [nucleus]. O2 transport (diffusion), nucleus, no gene assigned.
- Phosphate [cytosol] ⇌ Phosphate [nucleus]. phosphate transport, nuclear, encoded by CRv4_Au5.s3.g10596.t1.
- Sulfate [cytosol] ⇌ Sulfate [nucleus]. sulfate transport, nucleus, no gene assigned.
- ATP [cytosol] + H2O [cytosol] + UDP-glucose [cytosol] → ADP [cytosol] + H+ [cytosol] + Phosphate [cytosol] + UDP-glucose [nucleus]. UDP-glucose ABC transporter, nuclear, encoded by CRv4_Au5.s16.g6512.t1.
- UDP [cytosol] ⇌ UDP [nucleus]. udp intracellular transport, nucleus, no gene assigned.

Subsystem: Transport, nucleus